Candidate Mus musculus genes, from OCR of the figure and alias matching: Cd4, Tcra, dp, Cd8a, Foxp3

Caption: The classical and alternative selection pathways in the thymus. (a) Classical thymic selection. During thymic differentiation, thymocytes will undergo positive and negative selection and generate naive conventional T cells that reach the periphery and further differentiate in response to encounter with cognate non-self antigen. Nevertheless, some of these conventional effector T cells may have escaped negative selection and might respond to self antigen during inflammation. This model is called ‘recessive tolerance’. DN, double-negative; DP, double-positive; CTL, cytotoxic T lymphocyte. (b) Agonist-driven thymic selection. In addition to development by the conventional positive selection pathway in a, specialized T cell subsets develop from thymocytes that bind with high avidity to self antigens in the thymus; these cells leave the thymus as antigen-experienced T cells. This agonist-driven selection process diverts cells into a variety of subsets, such as Foxp3+ nTreg cells, double-negative TCRαβ+ cells, CD8αα+ TcRαβ+ IELs, invariant natural killer T cells (iNKT) and the newly identified nTH-17 cells. This model is referred to as ‘dominant tolerance’.
Paper: The importance of being earnestly selfish. Hilde Cheroutre, et al. Nat Immunol. ;10(10):1047-1049. PMC3061549, F1
Pathway figure: The classical and alternative selection pathways in the thymus
